Pathway figure: Cytokinin and auxin trigger specific components of their signalling pathways in the Azolla root tip
Paper: Cytokinin‐induced promotion of root meristem size in the fern Azolla supports a shoot‐like origin of euphyllophyte roots. Jan de Vries, et al. New Phytol. 2016 Jan;209(2):705-720. PMC5049668, F7

Caption: Cytokinin and auxin trigger specific components of their signalling pathways in the Azolla root tip. The figure shows the number of detected Arabidopsis thaliana cytokinin (left) and auxin (right) signalling pathway components expressed in 0.3 mm root tips of A. filiculoides, based on homology (e‐value < 10−7). Differential expression of each contig is represented by a circle (response to 0.5 μM trans‐zeatin, CK) and a rectangle (response to 0.1 μM IAA) which are coloured in a gradient that labels log2(fold change) from orange (1.2) to green (0) to blue (−1.8). Although many homologues for the canonical auxin signalling pathway were detected, no homologue of the SCFTIR1 complex could be identified. Grey boxes with dotted lines encase potential isoforms. For all individual values, see Supporting Information Table S6. Aux, auxin.
